Curated chemical-gene interactions, Comparative Toxicogenomics Database
Organism: Pimephales promelas

Effects on cell and tissue processes:
- [N-(1,3-dimethylbutyl)-N'-phenyl-p-phenylenediamine quinone affects amino acid metabolic process] which results in increased abundance of the compound, in Gills (PMID 37451416)

Compound: Taurine (MeSH D013654)
